Pathway: hydrogen sulfide biosynthesis
Organism: Rhizobium etli (strain CIAT 652)

Class: Sulfur metabolism

Sub-pathway: sulfite from sulfate
Step 1 of 3: Sulfate adenylyltransferase subunit 2, gene cysD (RHECIAT_CH0001212), UniProt B3PTD3, EC 2.7.7.4
  sulfate + ATP + H(+) = adenosine 5'-phosphosulfate + diphosphate [RHEA:18133]
  Function: With CysN forms the ATP sulfurylase (ATPS) that catalyzes the adenylation of sulfate producing adenosine 5'-phosphosulfate (APS) and diphosphate, the first enzymatic step in sulfur assimilation pathway. APS synthesis involves the formation of a high-energy phosphoric-sulfuric acid anhydride bond driven by GTP hydrolysis by CysN coupled to ATP hydrolysis by CysD.
  Evidence for the pathway: by sequence model
